A drug

Properties:
* Component: Trastuzumab, Hyaluronidase (human recombinant)

Efficacy:
* Antineoplastic (adjuvant)

Diseases:
* Breast cancer (HER2 overexpressing or ER/PR negative)

Class:
* Antineoplastic
* DG01918  Tyrosine kinase inhibitor
* DG01917  Receptor tyrosine kinase inhibitor
* DG03158  HER2 inhibitor

Name of this drug: Trastuzumab and hyaluronidase
KEGG drug D11560
Also called: Trastuzumab and hyaluronidase-oysk; Herceptin hylecta (TN)

Classification:
* USP drug classification > Antineoplastics > Monoclonal Antibody/Antibody-Drug Conjugate > Trastuzumab/ Hyaluronidase
* Drug groups > Antineoplastic > DG01918  Tyrosine kinase inhibitor > DG01917  Receptor tyrosine kinase inhibitor > DG03158  HER2 inhibitor
* Drug classes > Antineoplastic > DG03158  HER2 inhibitor

Comment:
* Product: D11560<US>

Cross-references:
* PubChem: 384585536
